MNXR192579: ATP:N-acetyl-D-hexosamine 1-phosphotransferase

Reaction: N-acetyl-alpha-D-glucosamine 1-phosphate + H(+) + ADP = N-acetyl-D-glucosamine + ATP
Mass and charge balanced.
Compounds:
- N-acetyl-alpha-D-glucosamine 1-phosphate (MNXM1105798; chebi:57776), C8H14NO9P, charge -2, SMILES CC(=O)N[C@H]1[C@@H](OP(=O)([O-])[O-])O[C@H](CO)[C@@H](O)[C@@H]1O
- H(+) (MNXM1; mnx:PROTON), H, charge 1, SMILES [H+]
- ADP (MNXM40333; chebi:456216), C10H12N5O10P2, charge -3, SMILES NC1=NC=NC2=C1N=CN2[C@@H]1O[C@H](COP(=O)([O-])OP(=O)([O-])[O-])[C@@H](O)[C@H]1O
- N-acetyl-D-glucosamine (MNXM1105935; chebi:506227), C8H15NO6, charge 0, SMILES CC(=O)N[C@H]1C(O)O[C@H](CO)[C@@H](O)[C@@H]1O
- ATP (MNXM3; chebi:30616), C10H12N5O13P3, charge -4, SMILES NC1=NC=NC2=C1N=CN2[C@@H]1O[C@H](COP(=O)([O-])OP(=O)([O-])OP(=O)([O-])[O-])[C@@H](O)[C@H]1O
EC numbers: 1.1.1.124 (fructose 5-dehydrogenase (NADP(+))); 1.1.1.138 (mannitol 2-dehydrogenase (NADP(+))); 1.1.1.14 (L-iditol 2-dehydrogenase); 1.1.1.67 (mannitol 2-dehydrogenase); 1.1.99.11 (Transferred entry: 1.1.5.14); 1.14.13.50 (pentachlorophenol monooxygenase); 2.5.1.18 (glutathione transferase); 2.5.1.48 (cystathionine gamma-synthase); 2.7.1.-; 2.7.1.162 (N-acetylhexosamine 1-kinase); 2.7.1.221 (N-acetylmuramate 1-kinase); 2.7.1.59 (N-acetylglucosamine kinase); 3.2.1.14 (chitinase); 3.2.1.165 (exo-1,4-beta-D-glucosaminidase); 4.1.3.3 (N-acetylneuraminate lyase); 4.2.1.66 (cyanide hydratase); 5.1.3.8 (N-acylglucosamine 2-epimerase)

The same reaction in each source database:
- KEGG R08962 (ATP:N-acetyl-D-hexosamine 1-phosphotransferase): ATP + N-Acetyl-D-hexosamine <=> ADP + N-Acetyl-alpha-D-hexosamine 1-phosphate
- KEGG R08968 (ATP:N-acetyl-D-glucosamine 1-phosphotransferase): N-Acetyl-D-glucosamine + ATP <=> N-Acetyl-alpha-D-glucosamine 1-phosphate + ADP
- MetaCyc RXN-18662: N-acetyl-D-glucosamine + ATP => N-acetyl-alpha-D-glucosamine 1-phosphate + ADP + H+
- MetaCyc RXN-9297: ATP + an N-acetyl-D-hexosamine = ADP + an N-acetyl-alpha-D-hexosamine 1-phosphate + H+
- Rhea 25428: N-acetyl-D-hexosamine + ATP = N-acetyl-alpha-D-hexosamine 1-phosphate + ADP + H(+)
- Rhea 53724: N-acetyl-D-glucosamine + ATP = N-acetyl-alpha-D-glucosamine 1-phosphate + ADP + H(+)
- ModelSEED rxn14093 (ATP:N-acetyl-D-hexosamine 1-phosphotransferase; R08962): ATP + N-Acetyl-D-hexosamine = ADP + H+ + N-Acetyl-alpha-D-hexosamine 1-phosphate
- ModelSEED rxn15880 (ATP:N-acetyl-D-hexosamine 1-phosphotransferase; R08962): ATP + N-Acetyl-D-hexosamine = ADP + H+ + N-Acetyl-alpha-D-glucosamine 1-phosphate
- ModelSEED rxn25488 (LnpB; ATP:N-acetyl-D-hexosamine 1-phosphotransferase; N-acetylgalactosamine/N-acetylglucosamine 1-kinase; N-acetylhexosamine 1-kinase; NahK; RXN-9297.c): ATP + N-acetyl-D-hexosamines = ADP + H+ + N-acetyl-a-D-hexosamine-1-phosphates
- ModelSEED rxn39926 (ATP:N-acetyl-D-glucosamine 1-phosphotransferase; 5-keto-D-fructose reductase (NADP+); 5-ketofructose reductase (NADP); ATP:N-acetyl-D-glucosamine 6-phosphotransferase; D-(-)fructose:(NADP+) 5-oxidoreductase; D-fructose dehydrogenase; D-fructose:(acceptor) 5-oxidoreductase; D-fructose:NADP+ 5-oxidoreductase; D-fructose:acceptor 5-oxidoreductase; D-mannitol dehydrogenase; D-mannitol:NAD+ 2-oxidoreductase; D-mannitol:NADP+ 2-oxidoreductase; D-sorbitol 2-dehydrogenase; Formamide hydro-lyase; Glutathione S-transferase; N-Acetylneuraminate lyase; N-Acetylneuraminate pyruvate-lyase; N-Acetylneuraminate pyruvate-lyase (N-acetyl-D-mannosamine-forming); N-acetyl-D-glucosamine 2-epimerase; N-acetylglucosamine kinase; R-nitrile:glutathione R-transferase; [1,4-(N-Acetyl-beta-D-glucosaminyl)]n glycanohydrolase; beta-D-glucosaminide glucosaminohydrolase; bromoxynil,NADPH:oxygen oxidoreductase; cyanide hydratase; cystathionine gamma-synthase, O-succinylhomoserine (Thiol)-lyase (CGS); formamide dehydratase; formamide hydro-lyase; formamide hydro-lyase (cyanide-forming); fructose 5-(nicotinamide adenine dinucleotide phosphate) dehydrogenase; fructose 5-dehydrogenase; fructose 5-dehydrogenase (NADP); fructose 5-dehydrogenase (NADP+); fructose 5-dehydrogenase (acceptor); mannitol 2-dehydrogenase; mannitol 2-dehydrogenase (NADP); mannitol 2-dehydrogenase (NADP+); mannitol dehydrogenase): ATP + N-Acetyl-D-glucosamine = ADP + H+ + N-Acetyl-alpha-D-glucosamine 1-phosphate
- ModelSEED rxn46884: ATP + N-acetyl-D-glucosamine = ADP + H+ + N-Acetyl-alpha-D-glucosamine 1-phosphate
- VMH ACGAMPT: ATP + N-acetyl-D-glucosamine => h + ADP + N-Acetyl-D-glucosamine 1-phosphate
